# Biodegradative arginine decarboxylase (adiA, b4117, UniProt P28629); also called ADC

Organism: Escherichia coli K-12 MG1655
EC: 4.1.1.19
Location: Cytoplasm
General function: Involved in carboxy-lyase activity
Specific function: ADC can be found in two forms:biodegradative and biosynthetic. The biodegradative form may play a role in regulating pH by consuming proteins

## Reactions
L-Arginine => Agmatine + Carbon dioxide (PMID 22102590)

## Metabolites
Agmatine; Carbon dioxide; Hydrogen ion; L-Arginine

## Gene Ontology
Component: cell part; cytoplasm; intracellular part
Function: binding; carbon-carbon lyase activity; carboxy-lyase activity; catalytic activity; cofactor binding; lyase activity; pyridoxal phosphate binding
Process: cellular amino acid and derivative metabolic process; cellular amino acid metabolic process; cellular metabolic process; metabolic process

## References
PMID 9278503, PMID 7610040, PMID 16738553, PMID 4204273, PMID 8383109, PMID 2830169